Equation: heme b + 3 AH2 + 3 O2 + 3 H(+) = biliverdin IXdelta + CO + Fe(2+) + 3 A + 3 H2O
Left side:
- heme b [ferroheme b(2−)]: CHEBI:60344; formula C34H30FeN4O4, charge -2; SMILES C=CC1=C(C)C2=Cc3c(C=C)c(C)c4n3[Fe-2]35n6c(c(C)c(CCC(=O)[O-])c6=CC6=[N+]3C(=C4)C(C)=C6CCC(=O)[O-])=CC1=[N+]25
- 3 x AH2 [hydrogen donor]: CHEBI:17499; formula H2R, charge 0; SMILES [H]*[H]
- 3 x O2 [dioxygen]: CHEBI:15379; formula O2, charge 0; SMILES O=O
- 3 x H(+) [hydron]: CHEBI:15378; formula H, charge 1; SMILES [H+]
Right side:
- biliverdin IXdelta [biliverdin δ(1−)]: CHEBI:136510; formula C33H33N4O6, charge -1; SMILES C=CC1=C(C)/C(=C/C2=C(C=C)C(C)C(=O)N2)[NH+]=C1/C=c1\[nH]/c(=C\C2=NC(=O)C(C)=C2CCC(=O)[O-])c(CCC(=O)[O-])c1C
- CO [carbon monoxide]: CHEBI:17245; formula CO, charge 0; SMILES [C-]#[O+]
- Fe(2+) [iron(2+)]: CHEBI:29033; formula Fe, charge 2; SMILES [Fe+2]
- 3 x A [hydrogen acceptor]: CHEBI:13193; formula R, charge 0; SMILES *
- 3 x H2O [water]: CHEBI:15377; formula H2O, charge 0; SMILES O
Reaction SMILES (left to right): C=CC1=C(C)/C2=C/C3=C(C=C)C(C)=C4/C=C5/C(C)=C(CCC(=O)[O-])C6=[N+]5[Fe-2]5(N43)N3C(=C6)C(CCC(=O)[O-])=C(C)/C3=C/C1=[N+]25.[H]*[H].[H]*[H].[H]*[H].O=O.O=O.O=O.[H+].[H+].[H+]>>C=CC1=C(C)/C(=C/C2=C(C=C)C(C)C(=O)N2)[NH+]=C1/C=C1\N/C(=C\C2=NC(=O)C(C)=C2CCC(=O)[O-])C(CCC(=O)[O-])=C1C.[C-]#[O+].[Fe+2].*.*.*.[H]O[H].[H]O[H].[H]O[H]
Status: approved, chemically balanced.

Enzymes curated in Swiss-Prot (3 proteins, 3 organisms):
- Helicobacter pylori (strain ATCC 700392 / 26695) (Campylobacter pylori): hugZ (O25087; experimental; PMID:19091096)
- Pseudomonas aeruginosa (strain ATCC 15692 / DSM 22644 / CIP 104116 / JCM 14847 / LMG 12228 / 1C / PRS 101 / PAO1): pigA (G3XCZ8; experimental; PMID:11591684, PMID:12475329)
- Vibrio cholerae serotype O1 (strain ATCC 39315 / El Tor Inaba N16961): hutZ (Q9KL41; experimental; PMID:28607990)

Literature: PMID:11591684, PMID:12475329, PMID:15122889

Enzyme classification: EC 1.14.99.58, heme oxygenase (biliverdin-IX-beta and delta-forming)
Cross-references: MetaCyc RXN-18339; KEGG R11816
Rhea entry RHEA:52224.
